GALNT4 (Homo sapiens): relations recorded in Comparative Toxicogenomics Database

GALNT4 is affected by 1,1,1-Trichloro-2-(o-chlorophenyl)-2-(p-chlorophenyl)ethane [PMID 19371625]; 17beta-estradiol [PMID 31614463]; 2,2',4,4'-Tetrabromodiphenyl ether [PMID 19095052, 31326446]; N(alpha)-methyl-L-tryptophan [PMID 31054353]; Resveratrol [PMID 19371625, 23557933]; aflatoxin B1 [PMID 27153756]; bisphenol A [PMID 19371625, 31601247, 34947998]; bortezomib [PMID 20977926]; butanal [PMID 26079696]; cyclosporin A [PMID 25562108]; diethylstilbestrol [PMID 19371625]; genistein [PMID 19371625]; pentanal [PMID 26079696]; silicon dioxide [PMID 25895662]; urethane [PMID 28818685]; valproic acid [PMID 25192806]; zearalenone [PMID 19371625].